Text mining of the figure suggests these Homo sapiens genes: METTL18, RPL3, SRC

Caption: The alternative Src regulatory pathway mediated by the METTL18-RPL3-HSP90-actin axis in HER2-negative breast cancers. HER2-negative breast cancer expresses more METTL18 proteins than normal tissues and other breast cancer subtypes. METTL18 is responsible for RPL3 methylation at the histidine 245 residue, and that modification prompts the maintenance of HSP90 protein integrity. The increased HSP90 protein levels lead to actin polymerization. Actin filaments interact with the SH2 domain in the Src kinase, generating biphosphorylated Src with kinase activity. Ultimately, the biphosphorylated Src kinase increases the metastatic capacity of HER2-negative breast cancer, resulting in a poor prognosis
Paper: METTL18 functions as a Phenotypic Regulator in Src-Dependent Oncogenic Responses of HER2-Negative Breast Cancer. Han Gyung Kim, et al. Int J Biol Sci. 2024;20(12). PMC11414398, F7
Pathway figure: Alternative Src regulatory pathway mediated by the METTL18-RPL3-HSP90-actin axis in HER2-negative breast cancers
